Cd40lg
Organism: Mus musculus
Protein name: CD40 ligand

Ligands in cell-cell communication lists:
- Cd40 (Tumor necrosis factor receptor superfamily member 5): listed by NicheNet v1; most lists have ligand and receptor the other way round